molybdenum cofactor biosynthesis

Organism: Arabidopsis thaliana
Source: AraCyc 15.0

Reaction steps:
1. S-adenosyl-L-methionine + GTP + a reduced electron acceptor => (8S)-3',8-cyclo-7,8-dihydroguanosine 5'-triphosphate + L-methionine + 5'-deoxyadenosine + an oxidized electron acceptor + H+ (EC 4.1.99.22; RXN-8340)
   enzyme: molybderin biosynthesis protein, encoded by Cnx2 (AT2G31955.1); evidence: experimental, PMID 7890743, 8514782, 15180982
   enzyme: molybderin biosynthesis protein, encoded by Cnx3 (AT1G01290.1); evidence: experimental, PMID 7890743, 8514782
2. (8S)-3',8-cyclo-7,8-dihydroguanosine 5'-triphosphate => cyclic pyranopterin phosphate + diphosphate (EC 4.6.1.17; RXN-17809)
   no enzyme is linked to this step in the database
3. an [L-cysteine desulfurase]-L-cysteine + L-cysteine => an [L-cysteine desulfurase]-S-sulfanyl-L-cysteine + L-alanine (EC 2.8.1.7; RXN0-308)
   enzyme: cysteine desulfurase, encoded by AT1G51310.1; evidence: computational
   enzyme: cysteine desulfurase, encoded by NFS2 (AT1G08490.1); Km L-cysteine 110 µM; located in chloroplast; evidence: experimental, PMID 12033984, 12427997, 16437155, 17372218
   enzyme: cysteine desulfurase, encoded by NFS1 (AT5G65720.1); evidence: experimental, PMID 16437155, 11158531, 17372218
4. a small subunit of molybdopterin synthase + ATP + H+ => a carboxy-adenylated [small subunit of molybdopterin synthase] + diphosphate (EC 2.7.7.80; RXN-11361)
   enzyme: molybdopterin-synthase adenylyltransferase, encoded by AT5G55130.1; evidence: computational
   enzyme: AT5G45900.1, encoded by AT5G45900.1; evidence: computational
5. a carboxy-adenylated [small subunit of molybdopterin synthase] + an [L-cysteine desulfurase]-S-sulfanyl-L-cysteine + a reduced electron acceptor => a thiocarboxylated [small subunit of molybdopterin synthase] + an [L-cysteine desulfurase]-L-cysteine + AMP + an oxidized electron acceptor + H+ (EC 2.8.1.11; RXN-12473)
   enzyme: AT5G55130.1, encoded by AT5G55130.1; evidence: computational
   enzyme: AT5G45900.1, encoded by AT5G45900.1; evidence: computational
   follows step 3
6. cyclic pyranopterin phosphate + 2 thiocarboxylated [small subunit of molybdopterin synthase] + H2O => molybdopterin + 2 small subunit of molybdopterin synthase + 4 H+ (EC 2.8.1.12; RXN-8342)
   enzyme: molybdopterin synthase, encoded by Cnx6 (AT2G43760.1) + Cnx7 (AT4G10100.1); evidence: author statement, computational, experimental, PMID 16367969, 9421926, 12147719
   enzyme: molybdopterin synthase, encoded by Cnx7 (AT4G10100.1); evidence: computational
   follows step 2, 1
7. H+ + molybdopterin + ATP => molybdopterin adenine dinucleotide + diphosphate (EC 2.7.7.75; RXN-8344)
   enzyme: molybdopterin adenylyltransferase, encoded by cnx1 (AT5G20990.1); cofactors: Mg2+; inhibited by diphosphate; Km ATP 62 µM; evidence: experimental, PMID 15504727, 9341109, 11554796, 12590921, 10823911, 15306815. Note: In plants the multifunctional two-domain protein Cnx1 catalyzes the last step of the molybdenoum cofactor (moco) biosynthesis, the insertion of molybdenum (Mo) into molybdopterin. The first step, the formation of adenylated molybdopterin (MPT-AMP) is carried out by the Cnx1G domain expressing MPT-adenylyltransferase activity [PMID 15504727]. The Cnx1G protein has been purified from Arabidopsis thaliana and recombinant expressed in E. coli demonstrating its ability to bind MPT with high affinity. Cnx1 as well as the Cnx1G domain alone was able to complement E. coli mutants (mogA) being incapable to carry out the final step in moco biosynthesis [PMID 9341109]. Investigation of the crystal structure of the enzyme defined the binding site for MPT as a large surface depression that discriminates between MPT binding and catalysis [PMID 11554796]. Those findings confirmed the published reaction mechanism and function of Cnx1G [PMID 12590921] [PMID 10823911]. Further research with crystal structures of Cnx1G/molybdopterin complexes revealed the involvement of copper bound to the dithiolate sulphur of MPT that is released after Mo insertion [PMID 15306815]. The MPT-AMP synthesis appears to be the rate-limiting step in Cnx1 reaction considering the large difference between the Km of ATP dependent MPT-AMP formation (Km 62 uM) and the hydrolysis of this complex (Kd 0.1 uM) [PMID 15504727].
8. molybdopterin adenine dinucleotide + molybdate + H+ => MoO2-molybdopterin cofactor + AMP + H2O (EC 2.10.1.1; RXN-8348)
   enzyme: molybdopterin hydrolase, encoded by cnx1 (AT5G20990.1); activated by Zn2+, Mg2+; inhibited by sulfate (competitive), tungstate (competitive); evidence: experimental, PMID 15504727, 16636046, 15306815. Note: The final and diverse step in the formation of the molybdenum cofactor (moco) in plants is catalyzed by a bifunctional two-domain protein (Cnx1). The Cnx1G domain has been demonstrated to bind molybdopterin and catalyze the adenylated molybdopterin-AMP (MPT-AMP) intermediate [PMID 15504727] that is finally converted to moco by the insertion of molybdenum (Mo). This part of the reaction is catalyzed by the Cnx1E domain. The Cnx1E domain from Arabidopsis thaliana has been purified and recombinant expressed in E. coli. The recombinant protein was able to hydrolyze MPT-AMP. The cleavage of MPT-AMP is carried out in a Zn2+ or Mg2+-dependent and molybdate enhanced manner. It has been proposed that molybdate oxygen promotes the cleavage [PMID 16636046]. The following insertion of Mo2+ coincides with the release of Cu2+ that has been shown to be bound to the molybdopterin dithiolate sulphur [PMID 15306815]. It seems that copper itself is not involved in the Mo insertion but plays a protective function during moco synthesis [PMID 16636046].

Genes (10): CNX2, CNX3, AT1G51310, CPNIFS, NFS1, CNX5, APG7, AT2G43760, CNX7, B73

Identifier: PWY-6823
Synonyms: moco biosynthesis; molybdopterin biosynthesis
Pathway class: Molybdenum Cofactor Biosynthesis
Evidence: experimental
References: PMID 8514782, 16669776

Summary:
General Background

The transition element molybdenum (Mo) has been long known as an essential micronutrient across the kingdoms of plants, animals, fungi and bacteria. However, molybdate itself is catalytically inactive and, with the exception of bacterial nitrogenase, needs to be activated through complexation by a special cofactor. There are several molybdenum cofactors, including molybdopterin (MPT), guanylyl molybdenum cofactor (MGD), cytidylyl molybdenum cofactor, or others [PMID 1587808].

The chemical nature and biosynthesis of molybdenum cofactors have been investigated in detail in bacteria [PMID 7836363, 8514783, 8514782, 1587808, 14761975] and plants [PMID 16669776, 16784786, 12147719, 16234918, 9421926]. All of the different cofactors are synthesized from molybdopterin (MPT). The variability of the molybdenum cofactors found in bacteria is achieved by the attachment of GMP, AMP, IMP, or CMP to the phosphate group of MPT.

The MPT structure is conserved in all organisms and it has been demonstrated that its biosynthesis is preserved in bacteria and plants alike. It is produced from GTP via cyclic pyranopterin monophosphate (precursor Z) in two steps catalyzed by cyclic pyranopterin monophosphate synthase and molybdopterin synthase [PMID 7890743].

The small subunits of MPT synthases from different organisms (such as the bacterial MoaD protein) contain a double glycine motif at the C terminus. The free carboxylate group of the terminal glycine is activated by an accessory protein (MoeB in bacteria, MOCS3 in humans and Cnx5 in plants) to a carboxy-adenylate form, which is then sulfurylated by a sulfurase, resulting in a thiocarboxylate. Each small subunit in the complex donates the sulfur atom of the thiocarboxylate to cyclic pyranopterin monophosphate, resulting in formation of molybdopterin [PMID 11459846].

The insertion of Mo into molybdopterin, forming the biologically active prosthetic group, is catalyzed in eukaryotes by a multifunctional two-domain protein. The protein first activates molybdopterin to adenylyl-molybdopterin [PMID 15504727, 9341109, 11554796, 12590921, 10823911] and then inserts molybdate into the cofactor in a step that involves AMP cleavage [PMID 16636046, 15504727]. 

In a somewhat analogous manner, in Escherichia coli the MoeA protein mediates ligation of Mo to molybdopterin while the MogA protein enhances this process in an ATP-dependent manner [PMID 17198377].

The insertion of Mo coincides with the release of copper bound to the molybdopterin dithiolate sulfur [PMID 15306815] which seems to play a more stabilizing role of MPT-AMP than being actively involved in Mo insertion [PMID 16636046].

About This Pathway

A difference between the prokaryotic and eukaryotic pathways occurs early in the pathway. In the bacterial pathway, the cysteine desulfurase (IscS) transfers a sulfur atom from L-cysteine directly to the small subunit of the MPT synthase, MoaD. In the eukaryotic pathway the sulfur from L-cysteine is first transferred to a cysteine desulfurylase (NFS1) [PMID 18650437], which transfers it to the sulfurylase domain of MOCS3. The latter transfers the sulfur to the small subunit of the molybdopterin synthase.

Other differences between the two pathways are at the enzyme level. Some of the eukaryotic enzymes are fusion proteins with two functional domains, each catalyzing a different step in the pathway, while the bacterial proteins are single domain enzymes and catalyze only a single step.
